Proposed pathways for the synthesis of GG in P
Single-Step Pathway for Synthesis of Glucosylglycerate in Persephonella marina . Chantal Fernandes, et al. J Bacteriol. 2007 Jun;189(11):4014-4019. PMC1913396, F1

Proposed pathways for the synthesis of GG in P. marina and genomic organization and flanking regions of the GG operon in P. marina, S. aciditrophicus, and “Candidatus Kuenenia stuttgartiensis.” The arrows represent genes and their directions. pstSCAB, genes encoding a phosphate uptake system; phoR, gene encoding a putative PhoR histidine kinase; gpgP, gene encoding glucosyl-3-phosphoglycerate phosphatase; gK, gene encoding a putative glycerate kinase/dehydrogenase; ggs, gene encoding glucosylglycerate synthase; gpgS, gene encoding glucosyl-3-phosphoglycerate synthase; MgtA, gene encoding cation-transporting ATPase; malE, gene encoding a putative trehalose/maltose binding protein; malF, gene encoding a putative trehalose/maltose transport protein.
